# Bc-III
Type: peptide

Targets:
1. Nav1.1 [SCN1A] (gating inhibitor, slows inactivation; pEC50 6.5; human; Inhibitor of fast activation; PMID 15169781)
2. Nav1.2 [SCN2A] (gating inhibitor, slows inactivation; pEC50 5.8; human; Inhibitor of fast activation; PMID 15169781)
3. Nav1.3 [SCN3A] (gating inhibitor, slows inactivation; pEC50 5.8; human; PMID 15169781)
4. Nav1.4 [SCN4A] (gating inhibitor, slows inactivation; pEC50 6.1; human; PMID 15169781)
5. Nav1.5 [SCN5A] (gating inhibitor, slows inactivation; pEC50 6.5; human; Inhibitor of fast activation; PMID 15169781)
6. Nav1.6 [SCN8A] (gating inhibitor, slows inactivation; pEC50 6.0; human; PMID 15169781)